Gpatch4 (MGI:MGI:1913864)
Organism: Mus musculus
Type: Gene Ontology causal activity model

Annotated activities:
- Gpatch4 acts causally upstream of or within hematopoietic progenitor cell differentiation [PMID 24029230]